Text mining of the figure suggests these Homo sapiens genes: AKT1, AKT3, PTPN1, MAP2K2, PTEN, MAPK1, MAP2K1, AKT2, IRS2, IRS4, IRS1, MAPK3

Caption: Summary. When insulin sensitivity is improved at the level of the IR in podocytes, either through IR over-expression or PTP1B knockdown, podocytes are protected from the development of ER stress. However, knockdown of PTEN, which improves insulin sensitivity through the PI3K-Akt pathway downstream of insulin, potentiates ER stress. Inhibition of mitogen-activated protein kinase kinase (MEK) or extracellular signal-regulated kinase (ERK) protects podocytes from ER stress. (IRS, insulin receptor substrate).
Paper: Enhanced insulin receptor, but not PI3K, signalling protects podocytes from ER stress. Kathryn L. Garner, et al. Sci Rep. 2018;8:3902. PMC5834602, Figure 6
Pathway figure: Enhanced insulin receptor, but not PI3K, signalling protects podocytes from ER stress
